Reaction: NADH + diphosphate + CO2 + 2 Demethylmenaquinone 7 = 1,4-dihydroxy-2-naphthoate + all-trans-heptaprenyl diphosphate + NAD(+)
Not balanced or not checked.

The same reaction in each source database:
- BiGG: CO2 CO2 + Nicotinamide adenine dinucleotide - reduced + Diphosphate + 2 Demethylmenaquinone 7 C45H62O2 = 1,4-Dihydroxy-2-naphthoate + Nicotinamide adenine dinucleotide + All-trans-Heptaprenyl diphosphate

Names: 1 4 dihydroxy 2 naphthoate octaprenyltransferase

Source identifiers: BiGG DHNAOT7
MetaNetX MNXR97409
